MNXR171100: reaction in the MetaNetX namespace

Reaction: (5S)-5-hydroxy-L-lysyl-[protein] + CO2 + succinate = L-lysyl-[protein] + 2-oxoglutarate + O2
Not balanced or not checked.
Compounds:
- (5S)-5-hydroxy-L-lysyl-[protein] (MNXM1091042; rheaG:15144)
- CO2 (MNXM13; chebi:16526), CO2, charge 0, SMILES O=C=O
- succinate (MNXM25; chebi:30031), C4H4O4, charge -2, SMILES O=C([O-])CCC(=O)[O-]
- L-lysyl-[protein] (MNXM1091310; rheaG:9752)
- 2-oxoglutarate (MNXM1368744; chebi:16810), C5H4O5, charge -2, SMILES O=C([O-])CCC(=O)C(=O)[O-]
- O2 (MNXM735438; chebi:15379), O2, charge 0, SMILES O=O

The same reaction in each source database:
- Rhea 58360: L-lysyl-[protein] + 2-oxoglutarate + O2 = (5S)-5-hydroxy-L-lysyl-[protein] + succinate + CO2
